Curated chemical-gene interactions, Comparative Toxicogenomics Database
Organism: Homo sapiens

The compound results in decreased expression of mRNA:
- SLC7A11 (PMID 32816093)

Interactions in context:
- the compound binds to and results in decreased activity of AR protein (PMID 25752796)
- the compound binds to and results in increased activity of AR protein (PMID 25752796)
- 7,8-dihydromethysticin inhibits the reaction [[CES1 protein results in increased metabolism of the compound] which results in increased abundance of oseltamivir carboxylate] (PMID 35278473)
- CES1 protein affects the hydrolysis of the compound (PMID 18983829)
- CES1 protein results in increased metabolism of the compound (PMID 35278473)
- [CES1 protein results in increased metabolism of the compound] which results in increased abundance of oseltamivir carboxylate (PMID 35278473)
- desmethoxyyangonin inhibits the reaction [[CES1 protein results in increased metabolism of the compound] which results in increased abundance of oseltamivir carboxylate] (PMID 35278473)
- dihydrokavain inhibits the reaction [[CES1 protein results in increased metabolism of the compound] which results in increased abundance of oseltamivir carboxylate] (PMID 35278473)
- [hirsutine results in decreased activity of CES1 protein] which results in decreased metabolism of the compound (PMID 37716419)
- kavain inhibits the reaction [[CES1 protein results in increased metabolism of the compound] which results in increased abundance of oseltamivir carboxylate] (PMID 35278473)
- methysticin inhibits the reaction [[CES1 protein results in increased metabolism of the compound] which results in increased abundance of oseltamivir carboxylate] (PMID 35278473)
- [mitragynine results in decreased activity of CES1 protein] which results in decreased metabolism of the compound (PMID 37716419)
- [paynantheine results in decreased activity of CES1 protein] which results in decreased metabolism of the compound (PMID 37716419)
- [Plant Extracts results in decreased activity of CES1 protein] which results in decreased metabolism of the compound (PMID 37716419)
- [speciogynine results in decreased activity of CES1 protein] which results in decreased metabolism of the compound (PMID 37716419)
- yangonin inhibits the reaction [[CES1 protein results in increased metabolism of the compound] which results in increased abundance of oseltamivir carboxylate] (PMID 35278473)
- IL6 protein results in decreased susceptibility to the compound (PMID 17537833)
- the compound binds to and results in increased activity of PGR protein (PMID 25752796)

Compound: Oseltamivir (MeSH D053139)
